Mir182 (MGI:MGI:2676846)
GO-CAM causal activity model. Organism: Mus musculus.

Annotated activities:
- Mir182 acts causally upstream of or within regulation of gene expression [PMID 23341629]
- Mir182 acts causally upstream of or within retinal cone cell development [PMID 23341629]
- Mir182 acts causally upstream of or within retina development in camera-type eye (results in development of retina) [PMID 23341629]
- Mir182 acts causally upstream of or within female sex differentiation [PMID 23946534]
- Mir182 acts causally upstream of or within cellular response to leukemia inhibitory factor [PMID 20439489]
- Mir182 acts causally upstream of or within cellular response to lipopolysaccharide [PMID 21247879]
- Mir182 acts causally upstream of or within Wnt signaling pathway (occurs in skin) [PMID 16682203]
- Mir182 acts causally upstream of or within sensory perception of sound [PMID 23646144]